# EXOC3
Type: protein
Organism: Homo sapiens
Identifier: O60645
Protein name: Exocyst complex component 3

Targets:
- EXOC3 is a component of Exocyst_EXOC6 variant (complex). PMID 26240175
- EXOC3 is a component of Exocyst_EXOC6B variant (complex). PMID 26240175